Ortholog: carboxypeptidase Z
KEGG ortholog K13022
Symbol: CPZ
EC: 3.4.17.-

Functional classification:
- KEGG Orthology (KO) > Brite Hierarchies > Protein families: metabolism > Peptidases and inhibitors
- Peptidases and inhibitors > Metallo peptidases > Family M14: carboxypeptidase A family

Genes in model organisms:
- Homo sapiens (human): CPZ
- Mus musculus (house mouse): Cpz
- Rattus norvegicus (rat): Cpz
- Danio rerio (zebrafish): cpz

Cross-references:
- GO: 0004181

References:
- Reznik SE and Fricker LD. Carboxypeptidases from A to z: implications in embryonic development and Wnt binding. Cell Mol Life Sci 58:1790-804 (2001) doi:10.1007/PL00000819
